TNFAIP3: pathway-derived functional interactions
Reactome functional interaction network. Organism: Homo sapiens.

TNFAIP3 acts on [activation] FADD.
TNFAIP3 acts on [catalysis, shared input] RIPK2.
TNFAIP3 acts on [catalysis] NOD1, NOD2, TRAF1.
TNFAIP3 inhibits (-) [inhibition, shared input] CHUK, IKBKB.
TNFAIP3 inhibits (-) [inhibition] MAP3K7, TAB1, TAB2, TAB3.
TNFAIP3 inhibits (-) and is acted on by [activation, inhibition] RBCK1, RNF31, SHARPIN.
TNFAIP3 is acted on by [activation, catalysis, inhibition, same complex, shared input] BIRC2, BIRC3, TNF, TNFRSF1A.
TNFAIP3 is acted on by [activation] CLIP3.
TNFAIP3 is acted on by [expression control] FOSL1, JUN, NFKB1, RAD21.
TNFAIP3 is functionally linked, without direction, to [activation, catalysis, inhibition, same complex, shared input] RIPK1, TRADD, TRAF2.
TNFAIP3 is functionally linked, without direction, to [catalysis, inhibition, shared input] IKBKG.
TNFAIP3 is functionally linked, without direction, to [same complex, shared input] IKBKE, TBK1, TNIP1, TNIP2, TNIP3.
TNFAIP3 is functionally linked, without direction, to [same complex] TAX1BP1, TRAF6.
TNFAIP3 is functionally linked, without direction, to [same reaction] OPTN, RACK1, SPATA2.
TNFAIP3 is inhibited by (-) [inhibition, same reaction] CYLD.